Increased, Luteinizing hormone (LH) leads to Increase, Hyperplasia (Leydig cells)
Key event relationship 745, AOP-Wiki
Upstream event: Increased, Luteinizing hormone (LH)
Downstream event: Increase, Hyperplasia (Leydig cells)

Part of:
- Decrease in androgen receptor activity leading to Leydig cell tumors (in rat) (AOP 111)